LPS biosynthesis by YejM
Restoring Balance to the Outer Membrane: YejM’s Role in LPS Regulation. Brent W. Simpson, et al. mBio. 2020 Nov-Dec;11(6):e02624-20. PMC7773988, F1

Modulation of LPS biosynthesis by YejM. The common precursor R-3-hydroxymyristol-ACP is used for both LPS synthesis and GPL synthesis in the cytoplasm. LPS synthesis begins with the synthesis of the Kdo2-lipid A subdomain that serves as the lipid anchor of LPS in the outer membrane. In E. coli, nine enzymes are required for Kdo2-lipid A synthesis, which begins with the acylation of UDP N-acetylglucosamine (UDP-GlcNAc) by LpxA. The second step of the pathway is catalyzed by LpxC, a deacetylase, and is the first committed step for lipid A synthesis. Thus, flux of fatty acids into each lipid synthesis pathway is tightly balanced through regulation of (a) LpxC which commits fatty acids to LPS synthesis and competes with (b) FabZ which continues fatty acid elongation, committing fatty acids to GPL synthesis. The canonical glucosamine disaccharide of lipid A is formed by LpxB, an inverting glycosyl transferase that condenses two di-acylated precursors to form the first disaccharide intermediate. The final steps include the addition of a second phosphate group by LpxK, incorporation of the characteristic Kdo sugars by KdtA (WaaA), and additional acylation events catalyzed by LpxL and LpxM. The core oligosaccharide is extended in the cytoplasm and then the dedicated LPS flippase, MsbA, transports core-lipid A to the periplasmic leaflet of the inner membrane (IM). When present, the long-chain O-antigen polysaccharide is added in the periplasm but is not shown here for simplicity. Translocation of complete LPS to the outer membrane (OM) is carried out by the LPS transport (Lpt) system that bridges the IM and OM. The membrane protease FtsH, along with the adaptor protein LapB, degrades LpxC and thus controls the rate of LPS synthesis and provides metabolic adaptation to various growth conditions. When the need for LPS is high, YejM is bound to LapB, thereby preventing proteolytic degradation of LpxC by FtsH. However, if LPS begins to accumulate within the periplasm (1), YejM binds to LPS to disrupt YejM-LapB interactions (2). This allows for FtsH/LapB degradation (3) of LpxC, thus disrupting lipid A synthesis and lowering LPS levels. As noted by Clairfeuille and coworkers (), in this model YejM functions as a “rheostat” to regulate LpxC levels.
